SynGO synapse annotation of Tagln3
Organism: Mus musculus
Type: Gene Ontology causal activity model
Rationale: Figure 1: Tagln3 was detected in proximity labeling of synapsin using BioID. Figure 2: Cultured hippocampal neurons were infected on DIV0 with AAVs containing the candidate sgRNA and a 2x-HA-V5-Myc HiUGE donor in the corresponding open reading frame. Confocal imaging showed Tagln3 co-localized with synapsin 1, but the resolution is too low to discern localization to the pre/post-synapse.. Experimental description: M&M: "Twenty-three candidate genes were selected from the Synapsin iBioID proteome that had not previously been shown to localize to presynaptic terminals. These encoded for mostly actin regulators and two proteins of unknown function (see Figure 2-source data 1). Known protein isoforms, domains, binding regions, and localization signals were carefully assessed to minimize disruptions to protein function or localization by the insertion of a tag, and genes were generally tagged as close to the stop codon as reasonable. Mouse exon sequences were retrieved from the Ensembl genome browser (http://useast.ensembl.org) (Zerbino et al., 2018), and PAM sites (NGG) in these regions were identified using the CRISPOR guide RNA selection tool (http://crispor.tefor.net) (Haeussler et al., 2016). Target sequences were chosen for each gene based on specificity, predicted efficiency, and proximity to the stop codon."

Annotated activities:
1. activity of Tagln3 [cell fractionation, cell-based assay, confocal microscopy, knockout, mass spectrometry: PMID 34269176]
   occurs in: synapse (part of hippocampal formation) [PMID 34269176]

Gene products: Tagln3